LeuO regulon
Proteus mirabilis HI4320, RegPrecise 3

Effector: Guanosine 3',5'-bis(diphosphate)
Regulator family: LysR
Regulator locus tag: PMI2082
Regulog: LeuO - Enterobacteriales
Regulator type: Transcription factor
Regulation mode: activator
Size: 1 genes in 1 operons
Method: comparative genomics reconstruction; positions are relative to the first gene's start codon

Regulated operons:
- leuO. Site: ATTTTGTTTTATTAT at -289 (score 3.8). Genes: leuO (PMI2082): Dual transcriptional regulator LeuO, LysR family.
